RMA1 (SGD:S000001615)
GO-CAM causal activity model. Organism: Saccharomyces cerevisiae S288C.

Annotated activities:
- RMA1 has acid-amino acid ligase activity [PMID 10799479]
- RMA1 has no recorded biological process [GO_REF:0000015]
Other statements:
- RMA1 (located in mitochondrion) [PMID 16823961]